Tmem47 (MGI:MGI:2177570)
GO-CAM causal activity model. Organism: Mus musculus.

Other statements:
- Tmem47 (located in cell-cell junction (part of podocyte; part of metanephros)) [direct assay: PMID 17195181]